Contribution of the Immune Response in the Ileum to the Development of Diarrhoea caused by Helminth Infection: Studies with the Sheep Model
Contribution of the Immune Response in the Ileum to the Development of Diarrhoea caused by Helminth Infection: Studies with the Sheep Model. Shamshad Ul Hassan, et al. Funct Integr Genomics. 2022;22(5):865-877. PMC9550700, F8

‘Cytokine–cytokine receptor interaction’ KEGG pathway (Kanehisa et al. ) (a) with up-regulated genes in our study highlighted in red and down-regulated genes highlighted in green colour in the diarrhoea-susceptible group. (b) A category Netplot (CNET) showing the relationships among the genes in cytokine–cytokine receptor interaction pathway

Text mining of the figure suggests these Homo sapiens genes: AR, RELT, LIFR, TNFSF4, OSM, TAM
